Gluconeogenesis in Streptococcus pyogenes serotype M3 (strain SSI-1)

Class: Carbohydrate biosynthesis

Member: Glucose-6-phosphate isomerase, gene pgi (SPs0162), UniProt P0DB25, EC 5.3.1.9
  alpha-D-glucose 6-phosphate = beta-D-fructose 6-phosphate [RHEA:11816]
  Location: Cytoplasm
  Evidence for the pathway: by sequence model
Member: Triosephosphate isomerase, gene tpiA (SPs1422), UniProt P0DG11, EC 5.3.1.1
  D-glyceraldehyde 3-phosphate = dihydroxyacetone phosphate [RHEA:18585]
  Location: Cytoplasm
  Function: Involved in the gluconeogenesis. Catalyzes stereospecifically the conversion of dihydroxyacetone phosphate (DHAP) to D-glyceraldehyde-3-phosphate (G3P).
  Evidence for the pathway: by sequence model
